Organism: Homo sapiens
Type: enzyme
EC: 2.4.1.152, 2.4.1.65
Location: Single-pass type II membrane protein; Golgi apparatus; Golgi stack membrane
General function: Involved in fucosyltransferase activity
Specific function: May catalyze alpha-1,3 glycosidic linkages involved in the expression of VIM-2, Lewis X/SSEA-1 and sialyl Lewis X antigens.
Domains: Glyco_transf_10 (PF00852)

Reactions
GDP-L-fucose + beta-D-galactosyl-(1->3)-N-acetyl-D-glucosaminyl-R = Guanosine diphosphate + beta-D-galactosyl-(1->3)-(alpha-L-fucosyl-(1->4))-N-acetyl-beta-D-glucosaminyl-R (experimental data)
GDP-L-fucose + Paragloboside = GDP+III3Fuc-nLc4Cer (experimental data; R06025)
GDP-L-fucose + nLc6Cer = GDP+V3Fuc-nLc6Cer (experimental data; R06038)
GDP-L-fucose + nLc8Cer = GDP+ (experimental data; R06039)
GDP-L-fucose + VI2Fuc-nLc6 = GDP+ (experimental data; R06076)
GDP-L-fucose + IV2Fuc-nLc4Cer = GDP+III3,IV2Fuc-nLc4Cer (experimental data; R06095)
GDP-L-fucose+ = GDP+ (experimental data; R06222)
GDP-L-fucose+ = GDP+ (experimental data; R06224)
GDP-L-fucose+ = GDP+ (experimental data; R06227)
GDP-L-fucose + nLc6Cer = GDP+III3Fuc-nLc6Cer (experimental data; R06230)
GDP-L-fucose + Sialyl-3-paragloboside = GDP+IV3NeuAc,III3Fuc-nLc4Cer (experimental data; R06075)
GDP-L-fucose + V3Fuc-nLc6Cer = GDP+V3Fuc,III3Fuc-nLc6Cer (experimental data; R06221)
GDP-L-fucose + alpha-2,3-Neu-N-acetyl-1,4-beta-D-galactosyl-N-acetyl-D-glucosaminyl-R = Guanosine diphosphate + alpha-2,3-Neu-N-acetyl-1,4-beta-D-galactosyl-(alpha-1,3-L-fucosyl)-N-acetyl-D-glucosaminyl-R (experimental data)

Pathways
Glycosphingolipid biosynthesis - lacto and neolacto series (map00601); protein glycosylation

Associated metabolites
GDP-L-fucose; Guanosine diphosphate

Gene Ontology
Biological process: protein glycosylation; L-fucose catabolic process
Cellular component: integral to membrane; Golgi apparatus; Golgi cisterna membrane
Component: cell part; membrane
Function: catalytic activity; transferase activity; transferase activity, transferring glycosyl groups; transferase activity, transferring hexosyl groups; fucosyltransferase activity
Molecular function: 3-galactosyl-N-acetylglucosaminide 4-alpha-L-fucosyltransferase activity; alpha-(1->3)-fucosyltransferase activity
Process: metabolic process; macromolecule metabolic process; macromolecule modification; protein modification process; protein amino acid glycosylation

References
PMID 14702039, PMID 15489334, PMID 15057824, PMID 7650030, PMID 1740457

Protein: Alpha-(1,3)-fucosyltransferase (gene FUT5, UniProt Q11128, HMDBP01020, locus 19p13.3); also called Fuc-TV, FucT-V, Fucosyltransferase 5, Fucosyltransferase V, Galactoside 3-L-fucosyltransferase